Pathway figure: Profile of Glasdegib for the Treatment of Newly Diagnosed Acute Myeloid Leukemia (AML): Evidence to Date
Paper: Profile of Glasdegib for the Treatment of Newly Diagnosed Acute Myeloid Leukemia (AML): Evidence to Date. Sunil Girish Iyer, et al. Cancer Manag Res. 2022;14:2267-2272. PMC9354757, F1
Automatic matches of the figure's words to Homo sapiens gene names (unchecked): SUFU, GLI2, SMO, GLI3

Caption: The Hedgehog signaling pathway. (A) PTCH inhibits SMO, suppressing Hh signaling. (B) Hh ligands release inhibition of PTCH on SMO, allowing Hh signaling via release of transcription factors and promotion of downstream gene expression. (C) Glasdegib inhibits SMO, suppressing Hh signaling.
